One lipid class (a kind of Globoside GalGalGalGb3Cer), from SwissLipids.
SMILES: [C@@H]1([C@@H]([C@H]([C@@H]([C@H](O1)CO)O[C@H]2[C@@H]([C@H]([C@H]([C@H](O2)CO)O[C@@H]3[C@@H]([C@H]([C@H]([C@H](O3)CO)O)O[C@@H]4[C@@H]([C@H]([C@H]([C@H](O4)CO)O)O[C@@H]5[C@@H]([C@H]([C@H]([C@H](O5)CO)O)O[C@@H]6[C@@H]([C@H]([C@H]([C@H](O6)CO)O)O)O)O)O)O)O)O)O)O)OC[C@@H]([C@@H](CCCCCCCCCCCCCCC)O)NC(=O)*

Name of this entry: Globoside GalGalGalGb3Cer (d18:0).